Compound: Rhamnetin
KEGG compound C10176
Also called: Quercetin 7-methyl ether

[Properties]
* Formula: C16H12O7
* Exact mass: 316.0583
* Mol weight: 316.26

[Classification]
* Lipids > PK  Polyketides > PK12 Flavonoids > PK1211 Flavones and Flavonols
* Phytochemical compounds > Flavonoids > Flavonoids > Flavonols

[Cross-references]
* CAS: 90-19-7
* PubChem: 12362
* LIPIDMAPS: LMPK12112624
* KNApSAcK: C00004634
* PDB-CCD: J8G[PDBj]
* NIKKAJI: J3.912H
